Organism: Anaeromyxobacter dehalogenans (strain 2CP-C)

Sub-pathway: AMP from ADP
Step 1 of 1: Adenylate kinase, gene adk (Adeh_1925), UniProt Q2IJ70, EC 2.7.4.3
  AMP + ATP = 2 ADP [RHEA:12973]
  Location: Cytoplasm
  Function: Catalyzes the reversible transfer of the terminal phosphate group between ATP and AMP. Plays an important role in cellular energy homeostasis and in adenine nucleotide metabolism.
  Evidence for the pathway: by sequence model

Sub-pathway: AMP from adenine
Step 1 of 1: Adenine phosphoribosyltransferase, gene apt (Adeh_0751), UniProt Q2INZ6, EC 2.4.2.7
  AMP + diphosphate = 5-phospho-alpha-D-ribose 1-diphosphate + adenine [RHEA:16609]
  Location: Cytoplasm
  Evidence for the pathway: by sequence model

Pathway: AMP biosynthesis via salvage pathway (purine metabolism) in Anaeromyxobacter dehalogenans (strain 2CP-C).
